L-isoleucine biosynthesis in Nitratidesulfovibrio vulgaris (strain ATCC 29579 / DSM 644 / CCUG 34227 / NCIMB 8303 / VKM B-1760 / Hildenborough) (Desulfovibrio vulgaris)

Class: Amino-acid biosynthesis

Sub-pathway: L-isoleucine from 2-oxobutanoate
Step 2 of 4: Ketol-acid reductoisomerase (NADP(+)), gene ilvC (DVU_1378), UniProt Q72CA6, EC 1.1.1.86
  (2R)-2,3-dihydroxy-3-methylbutanoate + NADP(+) = (2S)-2-acetolactate + NADPH + H(+) [RHEA:22068]
  (2R,3R)-2,3-dihydroxy-3-methylpentanoate + NADP(+) = (S)-2-ethyl-2-hydroxy-3-oxobutanoate + NADPH + H(+) [RHEA:13493]
  Cofactors: Mg(2+)
  Evidence for the pathway: by sequence model
Step 3 of 4: Dihydroxy-acid dehydratase, gene ilvD (DVU_3373), UniProt Q725Q1, EC 4.2.1.9
  (2R)-2,3-dihydroxy-3-methylbutanoate => 3-methyl-2-oxobutanoate + H2O [RHEA:24809]
  (2R,3R)-2,3-dihydroxy-3-methylpentanoate => (S)-3-methyl-2-oxopentanoate + H2O [RHEA:27694]
  Cofactors: [2Fe-2S] cluster, Mg(2+)
  Evidence for the pathway: by sequence model
